Ezh2 methyltransferase complex, cytosolic
Mammalia, CORUM

Functions: protein hydroxylation; protein methylation; cytoplasm
Purification: coimmunoprecipitation
Reference: PMID 15882624

Subunits (3):
- EED: Polycomb protein EED
- SUZ12: Polycomb protein SUZ12
- Ezh2: Histone-lysine N-methyltransferase EZH2
